A KEGG ortholog group

Reactions catalysed
  2-Hydroxy-6-oxo-(2'-aminophenyl)-hexa-2,4-dienoate + H2O <=> 2-Hydroxy-2,4-pentadienoate + Anthranilate (R05365)

Pathways
  Dioxin degradation (map00621)
  Metabolic pathways (map01100)
  Microbial metabolism in diverse environments (map01120)
  Degradation of aromatic compounds (map01220)

Modules
  Carbazole degradation, carbazole => 2-oxopent-4-enoate + anthranilate (M00544)

Functional classification
  Enzymes > 3. Hydrolases > 3.7  Acting on carbon-carbon bonds > 3.7.1  In ketonic substances > 3.7.1.13  2-hydroxy-6-oxo-6-(2-aminophenyl)hexa-2,4-dienoate hydrolase
  Dioxygenases [br01602.html] > Dioxygenases in aromatic ring cleavage

Name of this ortholog: 2-hydroxy-6-oxo-6-(2'-aminophenyl)hexa-2,4-dienoate hydrolase
KEGG ortholog K15756
Symbol: carC
EC: 3.7.1.13

Cross-references
  GO: 0018768

References
  Gai Z et al. The genes coding for the conversion of carbazole to catechol are flanked by IS6100 elements in Sphingomonas sp. strain XLDN2-5. PLoS One 5:e10018 (2010) doi:10.1371/journal.pone.0010018
